Regulon: RpoN regulon
Species: Desulfovibrio desulfuricans subsp. desulfuricans str. ATCC 27774
Database: RegPrecise 3
Biological process: Zinc homeostasis; Nitrogen metabolism; Motility; Metabolite transport; Intercellular adhesion; Cell wall metabolism
Regulator family: Sigma54
Regulator locus tag: Ddes_0974
Regulog: RpoN - Desulfovibrionales
Regulator type: Transcription factor
Size: 106 genes in 45 operons
Method: comparative genomics reconstruction; positions are relative to the first gene's start codon

Regulated operons:
Operon Ddes_0811-Ddes_0812-Ddes_0813-Ddes_0814-Ddes_0815-Ddes_0816-Ddes_0817
  Site: TATGGCAAAGCTCCTGTTG at 47 (score 4)
  Ddes_0811: protein of unknown function DUF81
  Ddes_0812: hypothetical membrane protein
  Ddes_0813: integral membrane sensor signal transduction histidine kinase
  Ddes_0814: response regulator receiver protein
  Ddes_0815: hypothetical protein
  Ddes_0816: Response regulator containing CheY-like receiver, AAA-type ATPase, and DNA-binding domains
  Ddes_0817: response regulator receiver sensor signal transduction histidine kinase
Operon Ddes_1437
  Site: TCTGGCACGCATCCTGCAA at -228 (score 5.1)
  Ddes_1437: amidohydrolase family protein
Operon Ddes_0220-Ddes_0221
  Site: TCTGGAACACTTCTTGTAT at -190 (score 4.6)
  Ddes_0220: Sulfoacetaldehyde acetyltransferase (EC 2.3.3.15)
  Ddes_0221: cationic amino acid transporter
Operon Ddes_1436-Ddes_1435-Ddes_1434-Ddes_1433
  Site: TGTGGCATGCCCCATGCAA at -123 (score 4.7)
  Ddes_1436: Pyruvate formate-lyase (EC 2.3.1.54)
  Ddes_1435: Pyruvate formate-lyase activating enzyme (EC 1.97.1.4)
  Ddes_1434: PAS modulated sigma54 specific transcriptional regulator, Fis family
  Ddes_1433: hypothetical protein
Operon Ddes_2374-Ddes_2375
  Site: TTTGGCACGCACATTGCTC at -198 (score 5.3)
  Ddes_2374: Hydrolase, UxaA family
  Ddes_2375: Altronate dehydratase
Operon Ddes_0313-Ddes_0314
  Site: AATGGCATACAGTTTGCTT at -75 (score 4.9)
  Ddes_0313: hypothetical protein
  Ddes_0314: hypothetical protein
Operon Ddes_0311
  Site: CTTGGCACTGTACTTGCTG at -61 (score 4.8)
  Ddes_0311: hypothetical protein
Operon flgE
  Site: TCTGGCACGCTCTCTGCAT at -76 (score 5.3)
  flgE (Ddes_2091): Flagellar hook protein FlgE
Operon Ddes_1230
  Site: TCTGGCATCCATCTTGCTT at -120 (score 5.3)
  Ddes_1230: hypothetical protein
Operon zraS-zraR
  Site: ATTTGCAAAAATCATGCAA at -27 (score 3.4)
  zraS (Ddes_0186): Sensor protein of sigma-54-dependent two-component system
  zraR (Ddes_0187): Two component, sigma54 specific, transcriptional regulator, Fis family
Operon flhF-fleN-fliA-cheY-fliL-Ddes_0322-Ddes_0321
  Site: CTTGGCCCCTAATTTGCAT at -96 (score 4.5)
  flhF (Ddes_0327): Flagellar biosynthesis protein FlhF
  fleN (Ddes_0326): Flagellar synthesis regulator FleN
  fliA (Ddes_0325): RNA polymerase, sigma 28 subunit, FliA/WhiG
  cheY (Ddes_0324): Chemotaxis regulator - transmits chemoreceptor signals to flagelllar motor components CheY
  fliL (Ddes_0323): Flagellar biosynthesis protein FliL
  Ddes_0322: hypothetical protein
  Ddes_0321: hypothetical protein
Operon flhA
  Site: TCTGGCACGGGCTTTGTAT at -175 (score 4.9)
  flhA (Ddes_0331): Flagellar biosynthesis pathway, component FlhA
Operon fliK
  Site: TTTGGAACACTCTTTGTAT at -43 (score 4.6)
  fliK (Ddes_1259): Flagellar hook-length control protein FliK
Operon flgD-flgE
  Site: GTTGGAACAGCCTGTGCAT at -98 (score 4.4)
  flgD (Ddes_1260): Flagellar basal-body rod modification protein FlgD
  flgE (Ddes_1261): Flagellar hook protein FlgE
Operon DVU0518-flgK-flgL-csrA-fliW
  Site: CGAGGCACGGAAATTGCTT at -84 (score 4.4)
  DVU0518 (Ddes_2002): FlgN family protein
  flgK (Ddes_2001): flagellar hook-associated protein FlgK
  flgL (Ddes_2000): Flagellar hook-associated protein FlgL
  csrA (Ddes_1999): carbon storage regulator, CsrA
  fliW (Ddes_1998): Flagellar assembly factor FliW
Operon nudF-Ddes_0751-nadE
  Site: TGCGGCCCGGCGCGTGCTG at -76 (score 4.1)
  nudF (Ddes_0750): ADP-ribose pyrophosphatase (EC 3.6.1.13)
  Ddes_0751: 3-polyprenyl-4-hydroxybenzoate carboxy-lyase (EC 4.1.1.-)
  nadE (Ddes_0752): NAD synthetase (EC 6.3.1.5) / Glutamine amidotransferase chain of NAD synthetase
Operon zraP
  Site: AGTTGCATGATTTTTGCAA at -134 (score 4.3)
  zraP (Ddes_0185): Zinc resistance-associated protein
Operon amt-glnB-Ddes_1149
  Site: CTTGGCACAGATAGTGCTT at -126 (score 4.7)
  amt (Ddes_1147): Ammonium transporter
  glnB (Ddes_1148): Nitrogen regulatory protein P-II
  Ddes_1149: Glutamine synthetase type III, GlnN (EC 6.3.1.2)
Operon fliC
  Site: TTTGGCACATGGATTGCAA at -58 (score 4.6)
  fliC (Ddes_1028): flagellin domain protein
Operon Ddes_0767
  Site: ATTGGCACGACCTTTGCCT at -110 (score 5.1)
  Ddes_0767: hypothetical protein
Operon mltC
  Site: AATGGCAGCAAATTTGCAT at -173 (score 4.1)
  mltC (Ddes_2079): Membrane-bound lytic murein transglycosylase C precursor (EC 3.2.1.-)
Operon Ddes_1642-Ddes_1641-Ddes_1640-Ddes_1639-Ddes_1638
  Site: AATGGCATGGCGATTGCTA at -115 (score 4.9)
  Ddes_1642: hypothetical membrane protein
  Ddes_1641: hypothetical membrane protein
  Ddes_1640: lipoprotein, putative
  Ddes_1639: lipoprotein, putative
  Ddes_1638: hypothetical protein
Operon nrfH-nrfA
  Site: ACTGGTACGTTTCTTGAAA at -191 (score 4.2)
  nrfH (Ddes_0082): Cytochrome c nitrite reductase, small subunit NrfH
  nrfA (Ddes_0081): Cytochrome c nitrite reductase, catalytic subunit NrfA
Operon Ddes_1559
  Site: TATGGACCATATTTTGCAT at -66 (score 4.4)
  Ddes_1559: hypothetical protein
Operon Ddes_2343-Ddes_2344
  Site: GTTGGCATACTTATTGATT at -81 (score 4.6)
  Ddes_2343: type I phosphodiesterase/nucleotide pyrophosphatase
  Ddes_2344: hypothetical protein
Operon Ddes_0154-Ddes_0153-Ddes_0152-Ddes_0151
  Site: TTTGGAACAATGTTTGCTA at -244 (score 4.8)
  Ddes_0154: sodium-solute symporter, putative
  Ddes_0153: OsmC/Ohr family protein
  Ddes_0152: Glycine cleavage system H protein
  Ddes_0151: dihydrolipoamide dehydrogenase( EC:1.8.1.4 )
Operon Ddes_2342
  Site: TTTGGCACGACTACTGCAG at -63 (score 4.7)
  Ddes_2342: choline/carnitine/betaine transporter
Operon Ddes_2346-Ddes_2347-Ddes_2348-Ddes_2349-Ddes_2350
  Site: TCTGGCATCATTAGTGCAA at -62 (score 4.3)
  Ddes_2346: OsmC family protein
  Ddes_2347: dihydrolipoamide dehydrogenase( EC:1.8.1.4 )
  Ddes_2348: Glycine cleavage system H protein
  Ddes_2349: protein of unknown function DUF6 transmembrane
  Ddes_2350: hypothetical protein
Operon Ddes_2345
  Site: GTTGGCCTGCCTATTGCAC at -151 (score 4.7)
  Ddes_2345: sigma54 specific transcriptional regulator, Fis family
Operon Ddes_0695
  Site: TTTGGCAAGACCTTTGCAT at -76 (score 4.9)
  Ddes_0695: hypothetical protein
Operon DVU2108-Ddes_1866-Ddes_1865-Ddes_1864
  Site: GCAGGGACGCTTTTTGTAT at -118 (score 3.8)
  DVU2108 (Ddes_1867): Dinitrogenase iron-molybdenum cofactor biosynthesis protein
  Ddes_1866: 4Fe-4S ferredoxin iron-sulfur binding domain protein
  Ddes_1865: Iron-sulfur cluster binding protein
  Ddes_1864: Dinitrogenase iron-molybdenum cofactor biosynthesis protein
Operon flgI-flgJ
  Site: TTCGGCACGCTTTCTGCAA at -57 (score 4.9)
  flgI (Ddes_2004): Flagellar P-ring protein FlgI
  flgJ (Ddes_2003): Flagellar protein FlgJ [peptidoglycan hydrolase] (EC 3.2.1.-)
Operon fliL-Ddes_0374-fliN-fliO-fliP
  Site: TCTGGCACAGTGTCTGCAA at -141 (score 4.7)
  fliL (Ddes_0373): Flagellar basal body-associated protein FliL
  Ddes_0374: hypothetical protein
  fliN (Ddes_0375): Flagellar motor switch protein FliN
  fliO (Ddes_0376): Flagellar biosynthesis protein FliO
  fliP (Ddes_0377): Flagellar biosynthesis protein FliP
Operon fliQ
  Site: TCTGGCATCAATCTTGAAT at -71 (score 4.4)
  fliQ (Ddes_0378): Flagellar biosynthesis protein FliQ
Operon flhB-flhA
  Site: CCGGGTACGCTTCTTGCTA at -79 (score 4.5)
  flhB (Ddes_0332): Flagellar biosynthesis protein FlhB
  flhA (Ddes_0331): Flagellar biosynthesis protein FlhA
Operon fliR
  Site: TTTGGCAACCATTTTGCAA at -29 (score 4.7)
  fliR (Ddes_0193): Flagellar biosynthesis protein FliR
Operon flgF-flgG-flgA-flgH
  Site: TTTGGCCCGCACTTTGCAT at -101 (score 5.3)
  flgF (Ddes_0391): Flagellar basal-body rod protein FlgF
  flgG (Ddes_0392): Flagellar basal-body rod protein FlgG
  flgA (Ddes_0393): Flagellar basal-body P-ring formation protein FlgA
  flgH (Ddes_0394): Flagellar L-ring protein FlgH
Operon fliM
  Site: AATGGCCTTTTTCTTGCAT at -78 (score 4.4)
  fliM (Ddes_1836): Flagellar motor switch protein FliM
Operon fliJ-flbB-truA
  Sites: CGTGGCATGGTGGCTGCGC at -119 (score 3.9); CTTGGCCCGCTGTTTGCAC at -63 (score 5)
  fliJ (Ddes_0698): Flagellar biosynthesis chaperone FliJ
  flbB (Ddes_0697): Flagellar protein FlbB
  truA (Ddes_0696): tRNA pseudouridine synthase A (EC 4.2.1.70)
Operon fliF-fliG-fliH-fliI
  Site: TTAGGCATGAATGTTGCTA at -79 (score 4.5)
  fliF (Ddes_1573): Flagellar M-ring protein FliF
  fliG (Ddes_1571): Flagellar motor switch protein FliG
  fliH (Ddes_1570): Flagellar assembly protein FliH
  fliI (Ddes_1569): flagellar protein export ATPase FliI
Operon flgB-flgC-fliE
  Site: TTTGGAACAAATGTTGCTT at -59 (score 4.8)
  flgB (Ddes_1576): Flagellar basal-body rod protein FlgB
  flgC (Ddes_1575): Flagellar basal-body rod protein FlgC
  fliE (Ddes_1574): Flagellar hook-basal body complex protein FliE
Operon Ddes_0763
  Site: CTTGGCAGCATTTTTGCAT at -59 (score 4.6)
  Ddes_0763: hypothetical protein
Operon fliD-fliS
  Site: AGTTGCACGCATTTTGCAA at -82 (score 4.5)
  fliD (Ddes_0530): Flagellar hook-associated protein FliD
  fliS (Ddes_0529): Flagellin-specific chaperone FliS
Operon Ddes_0596
  Sites: TTTGGCACGTTTCTGGCAT at -177 (score 4.9); AATGGCACACACTGTGCCG at -148 (score 4.3); GTTGGCAAGGTGAATGCCA at -54 (score 4)
  Ddes_0596: lipoprotein, putative
Operon flaB3
  Site: AATGGCATGATTCCTGCTG at -243 (score 4.8)
  flaB3 (Ddes_2282): Flagellin protein FlaA
